Automatic matches of the figure's words to Homo sapiens gene names (unchecked): NR2F2, FSHR, CYP17A1, AR, CYP19A1, VCAM1

Caption: Elevated androgens alter intrafollicular regulatory mechanisms that impact the expression of VCAM1 and the expansion of VCAM1+ cells in the stroma. In the normal follicle, LH induction of androgen biosynthesis in theca cells is critical for androgen action via AR in granulosa cells, leading to the induction of FSHR and CYP19A1, the enzyme that converts androgens to estrogens. Estrogens, in turn, bind estrogen receptors (ESR1) in theca cells to suppress the activity of CYP17A1. Similar to granulosa cells, theca cells express AR. However, unlike granulosa cells, theca cells also express NR2F2, a coregulatory molecule that can modulate/suppress AR functional activity and the activation of AR target genes such as VCAM1. We hypothesize that in the presence of excess androgens (such as in the DHT mouse model) or in theca of patients with PCOS who express elevated endogenous androgens, chronic activation of AR by androgens disrupts the AR–NR2F2 regulatory feedback mechanism, leading to marked induction of AR target genes such as VCAM1. When this regulatory pathway is disrupted, elevated androgens promote the expansion of Leydig-like VCAM1+ theca and stromal cells within the ovary.
Paper: VCAM1 Is Induced in Ovarian Theca and Stromal Cells in a Mouse Model of Androgen Excess. Nicholes R Candelaria, et al. Endocrinology. 2019 Jun;160(6):1377-1393. PMC6507908, Figure 9
Pathway figure: Elevated androgens alter intrafollicular regulatory mechanisms that impact the expression of VCAM1 and the expansion of VCAM1+ cells in the stroma
